Glyoxylate cycle in Geobacillus sp. (strain WCH70)

Class: Carbohydrate metabolism

Sub-pathway: (S)-malate from isocitrate
Step 2 of 2: Malate synthase G, gene glcB (GWCH70_1913), UniProt C5D2K6, EC 2.3.3.9
  glyoxylate + acetyl-CoA + H2O = (S)-malate + CoA + H(+) [RHEA:18181]
  Cofactors: Mg(2+)
  Location: Cytoplasm
  Evidence for the pathway: by sequence model
